Target: GPR143
Class: G protein-coupled receptor
Family: GPR143
Genes: human GPR143; mouse Gpr143; rat Gpr143

Ligands:
- Endogenous: levodopa (agonist; human; PMID 18828673)